Reaction catalysed:
- indole-3-ethanol + NADP(+) = indole-3-acetaldehyde + NADPH + H(+)
Rhea reactions: indole-3-ethanol + NADP(+) = indole-3-acetaldehyde + NADPH + H(+) (RHEA:17037)

Swiss-Prot proteins (1 in 1 organisms):
- Schizosaccharomyces pombe (strain 972 / ATCC 24843) (Fission yeast): SPAC19G12.09 (O13848)

This is EC 1.1.1.191, indole-3-acetaldehyde reductase (NADPH).
Class: Oxidoreductases (EC 1.-.-.-) > Acting on the CH-OH group of donors (EC 1.1.-.-) > With NAD(+) or NADP(+) as acceptor (EC 1.1.1.-)
